The Wnt signaling pathway
Recurrent mutations in tumor suppressor FBXW7 bypass Wnt/β-catenin addiction in cancer. Zheng Zhong, et al. Sci Adv. 2024 Apr 05;10(14). PMC10990278, F1

PORCN mediates Wnt palmitoleation that is essential for Wnt secretion. Engagement of secreted Wnt ligands with cell surface receptors leads to GSK3 inactivation and stabilizes GSK3 substrates β-catenin and MYC. The surface abundance of Wnt receptors is regulated by an RSPO/RNF43/ZNRF3 ubiquitination system. RNF43 loss of function and RSPO2/3 overexpression cancers are Wnt addicted and sensitive to PORCN inhibitors. This figure was created with BioRender.com

Possible Homo sapiens genes, matched automatically to the figure's text: LRP5, LRP6, PORCN, CTNNB1, APC, AXIN1, ZNRF3, RNF43
